SynGO synapse annotation of App
GO-CAM causal activity model. Organism: Mus musculus.
Rationale: The data shows the selective association of APP with the sub-fraction derived from brain synaptosomes that harbours plasmamembrane associated vesicles. These fractions when immuno-isolated with a synaptic vesicle antibody elute active zone associated proteins more readily. This synaptic enrichment is reinforced by classic sub-fractionations.. Experimental description: Materials and Methods state Rat and mouse used but data annotated is for fractionation from Mouse tissue.
Gene products: App

Annotated activities:
1. activity of App [PMID 23815291]
   occurs in: presynaptic active zone (part of brain) [PMID 23815291]